gibberellin biosynthesis I (non C-3, non C-13 hydroxylation) (part 1 of 2)

Organisms with evidence: Populus trichocarpa, Arabidopsis thaliana, Cucurbita maxima, Oryza sativa, Phaseolus coccineus, Pisum sativum, Spinacia oleracea, Triticum aestivum
Source: PlantCyc 17.0

Identifier: PWY-5070
Pathway class: Gibberellin biosynthesis
Part of: superpathway of gibberellin biosynthesis
Linked pathways: gibberellin A12 -> gibberellin A₁₂ biosynthesis
Expected taxonomic range: Viridiplantae
References: PMID 5638147, 11986764, 15075394, 11867101, 11941469, 12475622

Summary:
General Information: At the time of this review, 136 fully characterized gibberellins (starting with GA1 [PMID 5638147]) have been identified in more than a hundred vascular plant species, seven bacteria and seven fungi [PMID 11986764]. Of these gibberellins only a few have biological activity. Many of the GAs identified early in the history of the discovery of these hormones are the ones which possess the highest biological activity. These include GA1, GA3, GA4, GA5, GA6 and GA7. GA1 is the most active GA for stem elongation in Zea mays and Pisum sativum, while GA4 is the most active GA in Cucurbitaceae and in Arabidopsis thaliana. GA3 (gibberellic acid), on the other hand, has been identified in more than 40 plants and is the major GA in the fungus Gibberella fujikuroi. GA3 is used commercially to promote seed germination, stem elongation and fruit growth. In Lolium, GA5 and GA6 have been shown to enhance flowering, whilst GA1 and GA4 enhanced stem elongation [PMID 12475622]. Gibberellins are diterpenes which, in higher plants, are synthesized in the plastids from glyceraldehyde-3-phosphate and pyruvate via the isopentenyl diphosphate (IPP). They all have either 19 or 20 carbon units grouped into either four or five ring systems (see C20 skeleton and C19 skeleton, respectively). The fifth ring is a lactone ring. GAs containing a tetracyclic ent-gibberellane structure (C20 skeleton) are called C20-GAs, whereas GAs containing a pentacyclic 20-nor-ent-gibberellane structure (C19 skeleton) are called C19-GAs. C20-GAs do not usually have biological activity but can be metabolized to active C19-GAs (note that not all C19-GAs are bioactive). Gibberellins are believed to be synthesized in young tissues of the shoot and also the developing seed. It is uncertain whether young root tissues also produce gibberellins. There is also some evidence that leaves may be the source of some biosynthesis. Active gibberellins show many physiological effects, each depending on the type of gibberellin present as well as the species of plant. Some of the physiological processes stimulated by gibberellins are: i) stimulation of stem elongation by stimulating cell division and elongation, ii) stimulation of bolting/flowering in response to long days, iii) interruption of seed dormancy in plants requiring stratification or light to induce germination, iv) stimulation of enzyme production (α-amylases) in germinating cereal grains for mobilization of seed reserves, v) induction of maleness in dioecious flowers (sex expression), vi) parthenocarpic (seedless) fruit development, and vii) delay of senescence in leaves and citrus fruits. Certain commercial chemicals which are used to stunt growth do so in part because they block the synthesis of gibberellins. Some of these chemicals are phosphon D, amo-1618, cycocel, ancymidol and paclobutrazol (more inhibitors of GA biosynthesis can be found in ). During active growth, the plant will maintain giberellin homeostasis by metabolizing most gibberellins by rapid hydroxylation to inactive conjugates. Active gibberellin A3 is degraded much slower which helps to explain the symptoms observed in the disease bakanae caused by the rice pathogen Gibberella fujikuroi. This pathogen produces large amounts of GA3 which it secretes. Inactive conjugates might be stored or translocated via the phloem and xylem before their release (activation) at the proper time and in the proper tissue. This Pathways: GA12, the first true gibberellin is synthesized in plastids (see gibberellin A₁₂ biosynthesis). It is then further oxidized in the cytosol to a wide range of gibberellins. Depending on the sequence of hydroxylation at the 3β- and 13-positions, parallel pathways branch from GA12 to the C19-GAs, the number and prevalence of these branch pathways varying from species to species. The presence of the non 3, 13-hydroxylation branch pathway (also known as late 3, 13-hydroxylation), a pathway originating from GA12 and leading to the hydroxylated C19 GA4 has been demonstrated in many species including rice, wheat and Arabidopsis thaliana [PMID 15075394, 16160850, 2236013]. Enzymes: The reactions of this pathway are catalyzed by 2-oxoglutarate-dependent dioxygenases. The first enzyme, gibberellin 20-oxidase, catalyzes the removal of C-20, thereby forming the C19-skeleton in GA4. This enzyme performs the sequential oxidation of C-20 to the alcohol and aldehyde, followed by the removal of the C atom through formation of the 4, 10-lactone ring. The alcohol intermediate (GA15) must be in its open lactone form (free alcohol) to be catalyzed by the enzyme. It is however extracted from plants in its closed δ-lactone form (gibberellin A15 (closed lactone form)) which is no longer oxidized by GA20-oxidases. Although it is not certain whether this form occurs naturally in planta or is an artifact of the extraction procedure, it is interesting to note that spinach cell-free extracts contain an enzyme able to catalyze the conversion of the δ-lactone form to its free alcohol form. Additional oxidation reactions leading to the formation of growth-active GAs such as GA4 are performed by gibberellin 3-oxidases which, depending on the species, are varyingly regiospecific.

Steps (part 1 of 2):
1. gibberellin A12 + 2-oxoglutarate + dioxygen => gibberellin A15 (open lactone form) + succinate + CO2 (EC 1.14.11; RXN1F-162)
   enzyme: gibberellin 20-oxidase [Arabidopsis thaliana], encoded by GA20ox2 (AT5G51810); evidence: PMID 7630935. Note: The isoform GA20OX2 of Arabidopsis thaliana gibberellin 20-oxidase (GA 20-oxidase) was expressed in E. coli. The bacterial cell lysate containing the recombinant GA 20-oxidase converts GA12 mostly into GA9 with only minute amounts of GA15, GA24 and GA25. Additionally, GA20X2 was able to use GA53 as substrate albeit with lesser efficiency. Nonetheless when GA53 was used as substrate, only GA44 was detected as a product of the reaction. This is in contrast to the activity of Pisum sativum gibberellin 20-oxidase, which could convert GA53 into several gibberellins of the early 13-hydroxylation branch of the gibberellin biosynthesis pathway. At the time of this review, this enzyme has not been further characterized.
   enzyme: gibberellin 20-oxidase [Cucurbita maxima], encoded by GA20ox2; evidence: PMID 16126862. Note: The gibberellin 20-oxidase encoded by the Cucurbita maxima GA20OX2 gene (isolated from a cDNA library derived from root tips treated with the gibberellin biosynthesis inhibitor LAB150978) was expressed in E. coli The bacterial cell lysate containing the recombinant multifunctional GA 20-oxidase efficiently catalyzed the successive steps of conversion of GA12 to GA9 via GA24, as well as GA14 to GA4, and GA53 to GA20 via GA44.
   enzyme: gibberellin 20-oxidase [Arabidopsis thaliana], encoded by GA20ox1 (AT4G25420); evidence: PMID 7630935, 2236013. Note: The isoform GA20OX1 of Arabidopsis thaliana gibberellin 20-oxidase (GA 20-oxidase) was expressed in E. coli. The bacterial cell lysate containing the recombinant GA 20-oxidase could convert GA12 mostly into GA15 and GA9 although GA24, as well as trace amounts of GA25. Additionally, GA20X1 was able to use GA53 as substrate albeit with lesser efficiency. Nonetheless when GA53 was used as substrate, only GA44 was detected as a product of the reaction. This is in contrast to the activity of Pisum sativum gibberellin 20-oxidase, which could convert GA53 into several gibberellins of the early 13-hydroxylation branch of the gibberellin biosynthesis pathway. At the time of this review, this enzyme has not been further characterized.
   enzyme: gibberellin 20-oxidase [Arabidopsis thaliana], encoded by GA20ox3 (AT5G07200); evidence: PMID 7630935. Note: The isoform GA20OX3 of Arabidopsis thaliana gibberellin 20-oxidase (GA 20-oxidase) was expressed in E. coli. The bacterial cell lysate containing the recombinant GA 20-oxidase efficiently converts GA12 mostly into GA9 (95%) as well as small amounts of GA25 (5%). Unlike the two Arabidopsis GA 20-oxidase GA20OX1 and GA20OX2, no traces of GA15 GA24 were detected. Additionally, of the three Arabidopsis GA20X mentioned here, GA20OX3 was the only one that could convert GA53 relatively efficiently. The conversion of GA53 led to the production of GA44 as well as small amounts of GA19 and GA20. At the time of this review, this enzyme has not been further characterized.
   enzyme: gibberellin 20-oxidase [Triticum aestivum], encoded by GA20ox1D; evidence: PMID 16160850. Note: The Triticum aestivum (wheat) GA20ox1 gene encodes for a gibberellin (GA) 20-oxidase (TaGA20OX1). Cell lysates of E.coli expressing GA20ox1 could catalyze the 20-oxidation of primarily GA12 and GA53. However, more detailed investigation of the enzyme's activity showed it could used GA15, GA44, GA24 and GA19 as substrates, albeit with a much reduced efficiency. The enzyme was purified and shown to have Km and Vmax values of 0.07 μM and 13.8 nmol.min^-1.ml^-1 (GA12), 0.06 μM and 8.7 nmol.min^-1.ml^-1 (GA53), 0.37 μM and 11.4 nmol.min^-1.ml^-1 (GA15), 3.99 μM and 80 nmol.min^-1.ml^-1 (GA44), 0.82 μM and 87.7 nmol.min^-1.ml^-1 (GA24) and 8.64 μM and 69 nmol.min^-1.ml^-1 (GA19). Two more isoforms of this enzyme encoded by G-9058 and G-9059 have been said to have the same activity.
   enzyme: gibberellin 20-oxidase [Pisum sativum], encoded by GA20ox; evidence: PMID 9154988. Note: An isoform of Pisum sativum GA 20-oxidase was expressed in E. coli. The bacterial cell lysate containing the recombinant GA 20-oxidase could convert GA12 into GA15, GA24 and GA9, as well as GA53 into GA44, GA19 and GA20. Interestingly PsGA 20-oxidase was able to convert both GA12 and GA53 very efficiently in contrast to Arabidopsis and pumpkin GA 20-oxidases which preferentially convert GA12. The high activity of GA 20-oxidases with GA53 may be related to the fact that, contrary to Arabidopsis, pea produces mainly 13-hydroxylated GAs, indicating that early 13-hydroxylation is the predominant pathway (although this is not necessarily true in all tissue types). At the time of this review, this enzyme has not been further characterized.
   enzyme: gibberellin 20-oxidase [Cucurbita maxima], encoded by GA20ox; evidence: PMID 8078921, 7765793. Note: The gibberellin 20-oxidase encoded by the Cucurbita maxima GA20OX gene (isolated from a cDNA library of developing cotyledons) was expressed in E. coli. The bacterial cell lysate containing the recombinant GA 20-oxidase efficiently converts GA12 into GA15, GA24, and GA25, as well as GA53 into GA44, GA19 and GA17. The conversion of GA12 and GA53 led to a poor production of GA9 and GA20, respectively. This enzyme was purified to homogeneity and shown to require Fe2+, 2-oxoglutarate, and to have an absolute requirement for ascorbate, known to be involved in the reduction of FeOIII. Pumpkin GA 20-oxidase belongs to a class of plant dioxygenases.
2. gibberellin A15 (open lactone form) + dioxygen + 2-oxoglutarate => gibberellin A24 + H2O + CO2 + succinate (EC 1.14.20; RXN1F-163)
   enzyme: gibberellin 20-oxidase [Arabidopsis thaliana], encoded by GA20ox2 (AT5G51810); evidence: PMID 7630935. Note: The isoform GA20OX2 of Arabidopsis thaliana gibberellin 20-oxidase (GA 20-oxidase) was expressed in E. coli. The bacterial cell lysate containing the recombinant GA 20-oxidase converts GA12 mostly into GA9 with only minute amounts of GA15, GA24 and GA25. Additionally, GA20X2 was able to use GA53 as substrate albeit with lesser efficiency. Nonetheless when GA53 was used as substrate, only GA44 was detected as a product of the reaction. This is in contrast to the activity of Pisum sativum gibberellin 20-oxidase, which could convert GA53 into several gibberellins of the early 13-hydroxylation branch of the gibberellin biosynthesis pathway. At the time of this review, this enzyme has not been further characterized.
   enzyme: gibberellin 20-oxidase [Cucurbita maxima], encoded by GA20ox2; evidence: PMID 16126862. Note: The gibberellin 20-oxidase encoded by the Cucurbita maxima GA20OX2 gene (isolated from a cDNA library derived from root tips treated with the gibberellin biosynthesis inhibitor LAB150978) was expressed in E. coli The bacterial cell lysate containing the recombinant multifunctional GA 20-oxidase efficiently catalyzed the successive steps of conversion of GA12 to GA9 via GA24, as well as GA14 to GA4, and GA53 to GA20 via GA44.
   enzyme: gibberellin 20-oxidase [Arabidopsis thaliana], encoded by GA20ox1 (AT4G25420); evidence: PMID 7630935, 2236013. Note: The isoform GA20OX1 of Arabidopsis thaliana gibberellin 20-oxidase (GA 20-oxidase) was expressed in E. coli. The bacterial cell lysate containing the recombinant GA 20-oxidase could convert GA12 mostly into GA15 and GA9 although GA24, as well as trace amounts of GA25. Additionally, GA20X1 was able to use GA53 as substrate albeit with lesser efficiency. Nonetheless when GA53 was used as substrate, only GA44 was detected as a product of the reaction. This is in contrast to the activity of Pisum sativum gibberellin 20-oxidase, which could convert GA53 into several gibberellins of the early 13-hydroxylation branch of the gibberellin biosynthesis pathway. At the time of this review, this enzyme has not been further characterized.
   enzyme: gibberellin 20-oxidase [Arabidopsis thaliana], encoded by GA20ox3 (AT5G07200); evidence: PMID 7630935. Note: The isoform GA20OX3 of Arabidopsis thaliana gibberellin 20-oxidase (GA 20-oxidase) was expressed in E. coli. The bacterial cell lysate containing the recombinant GA 20-oxidase efficiently converts GA12 mostly into GA9 (95%) as well as small amounts of GA25 (5%). Unlike the two Arabidopsis GA 20-oxidase GA20OX1 and GA20OX2, no traces of GA15 GA24 were detected. Additionally, of the three Arabidopsis GA20X mentioned here, GA20OX3 was the only one that could convert GA53 relatively efficiently. The conversion of GA53 led to the production of GA44 as well as small amounts of GA19 and GA20. At the time of this review, this enzyme has not been further characterized.
   enzyme: gibberellin 20-oxidase [Triticum aestivum], encoded by GA20ox1D; evidence: PMID 16160850. Note: The Triticum aestivum (wheat) GA20ox1 gene encodes for a gibberellin (GA) 20-oxidase (TaGA20OX1). Cell lysates of E.coli expressing GA20ox1 could catalyze the 20-oxidation of primarily GA12 and GA53. However, more detailed investigation of the enzyme's activity showed it could used GA15, GA44, GA24 and GA19 as substrates, albeit with a much reduced efficiency. The enzyme was purified and shown to have Km and Vmax values of 0.07 μM and 13.8 nmol.min^-1.ml^-1 (GA12), 0.06 μM and 8.7 nmol.min^-1.ml^-1 (GA53), 0.37 μM and 11.4 nmol.min^-1.ml^-1 (GA15), 3.99 μM and 80 nmol.min^-1.ml^-1 (GA44), 0.82 μM and 87.7 nmol.min^-1.ml^-1 (GA24) and 8.64 μM and 69 nmol.min^-1.ml^-1 (GA19). Two more isoforms of this enzyme encoded by G-9058 and G-9059 have been said to have the same activity.
   enzyme: gibberellin 20-oxidase [Pisum sativum], encoded by GA20ox; evidence: PMID 9154988. Note: An isoform of Pisum sativum GA 20-oxidase was expressed in E. coli. The bacterial cell lysate containing the recombinant GA 20-oxidase could convert GA12 into GA15, GA24 and GA9, as well as GA53 into GA44, GA19 and GA20. Interestingly PsGA 20-oxidase was able to convert both GA12 and GA53 very efficiently in contrast to Arabidopsis and pumpkin GA 20-oxidases which preferentially convert GA12. The high activity of GA 20-oxidases with GA53 may be related to the fact that, contrary to Arabidopsis, pea produces mainly 13-hydroxylated GAs, indicating that early 13-hydroxylation is the predominant pathway (although this is not necessarily true in all tissue types). At the time of this review, this enzyme has not been further characterized.
   enzyme: gibberellin 20-oxidase [Cucurbita maxima], encoded by GA20ox; evidence: PMID 8078921, 7765793. Note: The gibberellin 20-oxidase encoded by the Cucurbita maxima GA20OX gene (isolated from a cDNA library of developing cotyledons) was expressed in E. coli. The bacterial cell lysate containing the recombinant GA 20-oxidase efficiently converts GA12 into GA15, GA24, and GA25, as well as GA53 into GA44, GA19 and GA17. The conversion of GA12 and GA53 led to a poor production of GA9 and GA20, respectively. This enzyme was purified to homogeneity and shown to require Fe2+, 2-oxoglutarate, and to have an absolute requirement for ascorbate, known to be involved in the reduction of FeOIII. Pumpkin GA 20-oxidase belongs to a class of plant dioxygenases.
3. gibberellin A24 + dioxygen + 2-oxoglutarate => H+ + gibberellin A9 + 2 CO2 + succinate (EC 1.14.11; RXN1F-164)
   enzyme: gibberellin 20-oxidase [Arabidopsis thaliana], encoded by GA20ox2 (AT5G51810); evidence: PMID 7630935. Note: The isoform GA20OX2 of Arabidopsis thaliana gibberellin 20-oxidase (GA 20-oxidase) was expressed in E. coli. The bacterial cell lysate containing the recombinant GA 20-oxidase converts GA12 mostly into GA9 with only minute amounts of GA15, GA24 and GA25. Additionally, GA20X2 was able to use GA53 as substrate albeit with lesser efficiency. Nonetheless when GA53 was used as substrate, only GA44 was detected as a product of the reaction. This is in contrast to the activity of Pisum sativum gibberellin 20-oxidase, which could convert GA53 into several gibberellins of the early 13-hydroxylation branch of the gibberellin biosynthesis pathway. At the time of this review, this enzyme has not been further characterized.
   enzyme: gibberellin 20-oxidase [Cucurbita maxima], encoded by GA20ox2; evidence: PMID 16126862. Note: The gibberellin 20-oxidase encoded by the Cucurbita maxima GA20OX2 gene (isolated from a cDNA library derived from root tips treated with the gibberellin biosynthesis inhibitor LAB150978) was expressed in E. coli The bacterial cell lysate containing the recombinant multifunctional GA 20-oxidase efficiently catalyzed the successive steps of conversion of GA12 to GA9 via GA24, as well as GA14 to GA4, and GA53 to GA20 via GA44.
   enzyme: gibberellin 20-oxidase [Arabidopsis thaliana], encoded by GA20ox1 (AT4G25420); evidence: PMID 7630935, 2236013. Note: The isoform GA20OX1 of Arabidopsis thaliana gibberellin 20-oxidase (GA 20-oxidase) was expressed in E. coli. The bacterial cell lysate containing the recombinant GA 20-oxidase could convert GA12 mostly into GA15 and GA9 although GA24, as well as trace amounts of GA25. Additionally, GA20X1 was able to use GA53 as substrate albeit with lesser efficiency. Nonetheless when GA53 was used as substrate, only GA44 was detected as a product of the reaction. This is in contrast to the activity of Pisum sativum gibberellin 20-oxidase, which could convert GA53 into several gibberellins of the early 13-hydroxylation branch of the gibberellin biosynthesis pathway. At the time of this review, this enzyme has not been further characterized.
   enzyme: gibberellin 20-oxidase [Arabidopsis thaliana], encoded by GA20ox3 (AT5G07200); evidence: PMID 7630935. Note: The isoform GA20OX3 of Arabidopsis thaliana gibberellin 20-oxidase (GA 20-oxidase) was expressed in E. coli. The bacterial cell lysate containing the recombinant GA 20-oxidase efficiently converts GA12 mostly into GA9 (95%) as well as small amounts of GA25 (5%). Unlike the two Arabidopsis GA 20-oxidase GA20OX1 and GA20OX2, no traces of GA15 GA24 were detected. Additionally, of the three Arabidopsis GA20X mentioned here, GA20OX3 was the only one that could convert GA53 relatively efficiently. The conversion of GA53 led to the production of GA44 as well as small amounts of GA19 and GA20. At the time of this review, this enzyme has not been further characterized.
   enzyme: gibberellin 20-oxidase [Triticum aestivum], encoded by GA20ox1D; evidence: PMID 16160850. Note: The Triticum aestivum (wheat) GA20ox1 gene encodes for a gibberellin (GA) 20-oxidase (TaGA20OX1). Cell lysates of E.coli expressing GA20ox1 could catalyze the 20-oxidation of primarily GA12 and GA53. However, more detailed investigation of the enzyme's activity showed it could used GA15, GA44, GA24 and GA19 as substrates, albeit with a much reduced efficiency. The enzyme was purified and shown to have Km and Vmax values of 0.07 μM and 13.8 nmol.min^-1.ml^-1 (GA12), 0.06 μM and 8.7 nmol.min^-1.ml^-1 (GA53), 0.37 μM and 11.4 nmol.min^-1.ml^-1 (GA15), 3.99 μM and 80 nmol.min^-1.ml^-1 (GA44), 0.82 μM and 87.7 nmol.min^-1.ml^-1 (GA24) and 8.64 μM and 69 nmol.min^-1.ml^-1 (GA19). Two more isoforms of this enzyme encoded by G-9058 and G-9059 have been said to have the same activity.
   enzyme: gibberellin 20-oxidase [Pisum sativum], encoded by GA20ox; evidence: PMID 9154988. Note: An isoform of Pisum sativum GA 20-oxidase was expressed in E. coli. The bacterial cell lysate containing the recombinant GA 20-oxidase could convert GA12 into GA15, GA24 and GA9, as well as GA53 into GA44, GA19 and GA20. Interestingly PsGA 20-oxidase was able to convert both GA12 and GA53 very efficiently in contrast to Arabidopsis and pumpkin GA 20-oxidases which preferentially convert GA12. The high activity of GA 20-oxidases with GA53 may be related to the fact that, contrary to Arabidopsis, pea produces mainly 13-hydroxylated GAs, indicating that early 13-hydroxylation is the predominant pathway (although this is not necessarily true in all tissue types). At the time of this review, this enzyme has not been further characterized.
